Reaction: D-Dopa + holo-DDC <-> Enzyme-ligand complex (SABIO-RK)

Homo sapiens: aromatic-L-amino-acid decarboxylase (EC 4.1.1.28), DDC (P20711). Source: Molecular insights into the pathogenicity of variants associated with the aromatic amino acid decarboxylase deficiency (PMID 21541720).
  D-Dopa + holo-DDC => Enzyme-ligand complex
  holo-DDC + D-Dopa => Enzyme-ligand complex